Protein: Ncoa2 (nuclear receptor coactivator 2)
Species: Mus musculus
Database: PhosphoSitePlus regulatory sites
Protein type: Motility/polarity/chemotaxis; Nuclear receptor co-regulator; Transcription, coactivator/corepressor
UniProt: Q61026

Modified sites with a known effect (1):
- S736 phosphorylation: TVKQEPAsPKKKENA | domain DUF4927 | process: transcription, induced | note: stimulates ER-mediated transcription and proliferation | PMID 16410316
